Organism: Nitratidesulfovibrio vulgaris (strain ATCC 29579 / DSM 644 / CCUG 34227 / NCIMB 8303 / VKM B-1760 / Hildenborough) (Desulfovibrio vulgaris)

Sub-pathway: AMP from ADP
Step 1 of 1: Adenylate kinase, gene adk (DVU_1932), UniProt Q72AR0, EC 2.7.4.3
  AMP + ATP = 2 ADP [RHEA:12973]
  Location: Cytoplasm
  Function: Catalyzes the reversible transfer of the terminal phosphate group between ATP and AMP. Plays an important role in cellular energy homeostasis and in adenine nucleotide metabolism.
  Evidence for the pathway: by sequence model

Pathway: AMP biosynthesis via salvage pathway (purine metabolism) in Nitratidesulfovibrio vulgaris (strain ATCC 29579 / DSM 644 / CCUG 34227 / NCIMB 8303 / VKM B-1760 / Hildenborough) (Desulfovibrio vulgaris).
